A KEGG ortholog group

Pathways
* Protein digestion and absorption (map04974)

Functional classification
* KEGG Orthology (KO) > Brite Hierarchies > Protein families: signaling and cellular processes > Proteoglycans
* Proteoglycans > Extracellular matrix (ECM) proteoglycans > Others

The ortholog described above: collagen type XIV alpha
KEGG ortholog K08133
Symbol: COL14A

Genes in model organisms
* Homo sapiens (human): COL14A1
* Mus musculus (house mouse): Col14a1
* Rattus norvegicus (rat): Col14a1
* Danio rerio (zebrafish): col14a1b, col14a1a

Cross-references
* GO: 0030020

References
* Gordon MK and Hahn RA. Collagens. Cell Tissue Res 339:247-57 (2010) doi:10.1007/s00441-009-0844-4
* Schuppan D et al. Undulin, an extracellular matrix glycoprotein associated with collagen fibrils. J Biol Chem 265:8823-32 (1990) PMID:2187872
